Increase, Reactive oxygen species leads to Increased, Oncotic Necrosis
Key event relationship 1696, AOP-Wiki
Upstream event: Increase, Reactive oxygen species
Downstream event: Increased, Oncotic Necrosis

Part of:
- Inhibition of fatty acid beta oxidation leading to nonalcoholic steatohepatitis (NASH) (AOP 213)